Relations of Homo sapiens LINC02114 in Comparative Toxicogenomics Database, through Pathway Commons

LINC02114 is affected by formaldehyde [PMID 27905399].